NEMO-HIF2(alpha)-ARNT complex

Organism: Homo sapiens

Subunits
Aryl hydrocarbon receptor nuclear translocator (ARNT, UniProt P27540). Required for activity of the Ah (dioxin) receptor. This protein is required for the ligand-binding subunit to translocate from the cytosol to the nucleus after ligand binding. The complex then initiates transcription of genes involved in the activation of PAH procarcinogens. The heterodimer with HIF1A or EPAS1/HIF2A functions as a transcriptional regulator of the adaptive response to hypoxia.
Endothelial PAS domain-containing protein 1 (EPAS1, UniProt Q99814). Transcription factor involved in the induction of oxygen regulated genes. Binds to core DNA sequence 5'-[AG]CGTG-3' within the hypoxia response element (HRE) of target gene promoters. Regulates the vascular endothelial growth factor (VEGF) expression and seems to be implicated in the development of blood vessels and the tubular system of lung. May also play a role in the formation of the endothelium that gives rise to the blood brain barrier. Potent activator of the Tie-2 tyrosine kinase expression. Activation seems to require recruitment of transcriptional coactivators such as CREBPB and probably EP300. Interaction with redox regulatory protein APEX seems to activate CTAD.
NF-kappa-B essential modulator (IKBKG, UniProt Q9Y6K9). Regulatory subunit of the IKK core complex which phosphorylates inhibitors of NF-kappa-B thus leading to the dissociation of the inhibitor/NF-kappa-B complex and ultimately the degradation of the inhibitor. Its binding to scaffolding polyubiquitin seems to play a role in IKK activation by multiple signaling receptor pathways. However, the specific type of polyubiquitin recognized upon cell stimulation (either 'Lys-63'-linked or linear polyubiquitin) and its functional importance is reported conflictingly. Also considered to be a mediator for TAX activation of NF-kappa-B. Could be implicated in NF-kappa-B-mediated protection from cytokine toxicity. Essential for viral activation of IRF3. Involved in TLR3- and IFIH1-mediated antiviral innate response; this function requires 'Lys-27'-linked polyubiquitination.